Pathway: ubiquinone biosynthesis
Organism: Shewanella pealeana (strain ATCC 700345 / ANG-SQ1)

Class: Cofactor biosynthesis

Member: 4-hydroxybenzoate octaprenyltransferase, gene ubiA (Spea_0469), UniProt A8GZR0, EC 2.5.1.39
  all-trans-octaprenyl diphosphate + 4-hydroxybenzoate = 4-hydroxy-3-(all-trans-octaprenyl)benzoate + diphosphate [RHEA:27782]
  Cofactors: Mg(2+)
  Location: Cell inner membrane; Multi-pass membrane protein
  Function: Catalyzes the prenylation of para-hydroxybenzoate (PHB) with an all-trans polyprenyl group. Mediates the second step in the final reaction sequence of ubiquinone-8 (UQ-8) biosynthesis, which is the condensation of the polyisoprenoid side chain with PHB, generating the first membrane-bound Q intermediate 3-octaprenyl-4-hydroxybenzoate.
  Evidence for the pathway: by sequence model
Member: 3-octaprenyl-4-hydroxybenzoate carboxy-lyase, gene ubiD (Spea_0521), UniProt A8GZW2, EC 4.1.1.98
  a 4-hydroxy-3-(all-trans-polyprenyl)benzoate + H(+) = a 2-(all-trans-polyprenyl)phenol + CO2 [RHEA:41680]
  Cofactors: prenylated FMN, Mn(2+)
  Location: Cell membrane; Peripheral membrane protein
  Evidence for the pathway: by sequence model
Member: Ubiquinone/menaquinone biosynthesis C-methyltransferase UbiE, gene ubiE (Spea_3792), UniProt A8H966, EC 2.1.1.163, 2.1.1.201
  a 2-demethylmenaquinol + S-adenosyl-L-methionine = a menaquinol + S-adenosyl-L-homocysteine + H(+) [RHEA:42640]
  a 2-methoxy-6-(all-trans-polyprenyl)benzene-1,4-diol + S-adenosyl-L-methionine = a 5-methoxy-2-methyl-3-(all-trans-polyprenyl)benzene-1,4-diol + S-adenosyl-L-homocysteine + H(+) [RHEA:28286]
  Evidence for the pathway: by sequence model
Member: Ubiquinone biosynthesis O-methyltransferase, gene ubiG (Spea_2066), UniProt A8H499, EC 2.1.1.222, 2.1.1.64
  a 3-demethylubiquinol + S-adenosyl-L-methionine = a ubiquinol + S-adenosyl-L-homocysteine + H(+) [RHEA:44380]
  a 3-(all-trans-polyprenyl)benzene-1,2-diol + S-adenosyl-L-methionine = a 2-methoxy-6-(all-trans-polyprenyl)phenol + S-adenosyl-L-homocysteine + H(+) [RHEA:31411]
  Evidence for the pathway: by sequence model
Regulator: Probable protein kinase UbiB, gene ubiB (Spea_3794), UniProt A8H968, EC 2.7.-.-
  Location: Cell inner membrane; Multi-pass membrane protein
  Function: Is probably a protein kinase regulator of UbiI activity which is involved in aerobic coenzyme Q (ubiquinone) biosynthesis.
